TFAP2 (AP-2) family regulates transcription of cell cycle factors

Organism: Homo sapiens
Source: Reactome R-HSA-8866911; GO: regulation of transcription by RNA polymerase II (GO:0006357)

TFAP2A and TFAP2C play opposing roles in transcriptional regulation of the CDKN1A (p21) gene locus. While TFAP2A stimulates transcription of the CDKN1A cyclin-dependent kinase inhibitor (Zeng et al. 1997, Williams et al. 2009, Scibetta et al. 2010), TFAP2C, in cooperation with MYC and histone demethylase KDM5B, represses CDKN1A transcription (Williams et al. 2009, Scibetta et al. 2010, Wong et al. 2012).
PMID: 19798054, 22371483, 8988173, 21084835

Parent pathway: Transcriptional regulation by the AP-2 (TFAP2) family of transcription factors

Steps in order:

1. TFAP2C homodimer binds MYC and KDM5B
KDM5B + TFAP2C homodimer + MYC -> TFAP2C homodimer:MYC:KDM5B
Takes place in: nucleoplasm
TFAP2C (AP-2 gamma) transcription factor homodimer can form a complex with MYC transcription factor and histone demethylase KDM5B (Wong et al. 2012).
Where:
  TFAP2C homodimer = complex of 2 TFAP2C
  TFAP2C homodimer:MYC:KDM5B = complex of KDM5B, TFAP2C homodimer, MYC
PMID: 22371483
Follows, from another pathway: AP-2 (TFAP2) transcription factors form homo- and heterodimers (in Activation of the TFAP2 (AP-2) family of transcription factors)
Followed by: step 2

2. TFAP2C homodimer binds the CDKN1A (p21) gene promoter
p21 gene (CDKN1A) + TFAP2C homodimer:MYC:KDM5B -> TFAP2C homodimer:MYC:KDM5B:CDKN1A gene
Takes place in: nucleoplasm
TFAP2C (AP-2 gamma) transcription factor, in cooperation with MYC and histone demethylase KDM5B binds the proximal AP-2 response element in the promoter of the CDKN1A (p21) gene (Williams et al. 2009, Scibetta et al. 2010, Wong et al. 2012).
Where:
  TFAP2C homodimer:MYC:KDM5B:CDKN1A gene = complex of p21 gene (CDKN1A), TFAP2C homodimer:MYC:KDM5B
PMID: 22371483
Followed by: step 4

3. TFAP2A homodimer binds CDKN1A (p21) gene
TFAP2A homodimer + p21 gene (CDKN1A) -> TFAP2A homodimer:CDKN1A gene
Takes place in: nucleoplasm
TFAP2A (AP-2 alpha) transcription factor binds two AP-2 response elements in the promoter of the CDKN1A (p21) gene, the proximal site being TP53 (p53) independent, while the distal site is in the vicinity of the p53 response element (Zeng et al. 1997, Williams et al. 2009, Scibetta et al. 2010).
Where:
  TFAP2A homodimer = complex of 2 TFAP2A
  TFAP2A homodimer:CDKN1A gene = complex of TFAP2A homodimer, p21 gene (CDKN1A)
PMID: 19798054, 8988173, 21084835
Follows, from another pathway: AP-2 (TFAP2) transcription factors form homo- and heterodimers (in Activation of the TFAP2 (AP-2) family of transcription factors)
Followed by: step 4

4. CDKN1A gene expression is stimulated by TFAP2A and repressed by TFAP2C
p21 gene (CDKN1A) -> CDKN1A
Takes place in: nucleoplasm
Positive regulators: TFAP2A homodimer:CDKN1A gene (active unit: TFAP2A homodimer)
Inhibited by: TFAP2C homodimer:MYC:KDM5B:CDKN1A gene (active unit: TFAP2C homodimer:MYC:KDM5B)
The CDKN1A gene encodes cyclin dependent kinase inhibitor also known as p21 or WAF1 which can induce G1 cell cycle arrest.
Binding of TFAP2A (AP-2 alpha) transcription factor to the CDKN1A promoter results in the activation of CDKN1A expression in a TP53 (p53) independent manner, which may be important during development and differentiation (Zeng et al. 1997, Williams et al. 2009, Scibetta et al. 2010).
Binding of TFAP2C (AP-2 gamma) transcription factor to the proximal AP-2 response element in the CDKN1A promoter (Scibetta et al. 2010) results in repression of CDKN1A transcription. TFAP2C may recruit histone deacetylases, such as HDAC2 to the CDKN1A promoter (Williams et al. 2009). TFAP2C cooperates with its interaction partners MYC and KDM5B in repression of the CDKN1A gene transcription. The mechanism may involve KDM5B-mediated removal of activating histone methylation mark at H3K4 from nucleosomes at the CDKN1A promoter. In the absence of TFAP2C, MYC can recruit KDM5B to the CDKN1A promoter via an AP-2 independent MYC-binding site, but this results in a lower level of CDKN1A gene repression. TFAP2C-mediated repression of CDKN1A transcription promotes G1/S transition (Wong et al. 2012). In contradiction, it has been reported that TFAP2C may induce, instead of repress CDKN1A transcription (Li et al. 2006).
PMID: 16867219, 19798054, 22371483, 8988173, 21084835

Genes (5): CDKN1A, KDM5B, MYC, TFAP2A, TFAP2C